Organism: Homo sapiens
Source: GO Intercell, mainclass

Members (15467):
- 113, 2, A0A0G2JMH3, A0A140TA62, A0A140TA64, A0A140TA67, A0A1B0GTQ1, A0A1B0GVY7, A0A1B0GW55, A0A1W2PRG0, A0A1W2PRN1, A0A1W2PRN6, A0A2R8Y4M4, A0A2R8YD15, A0A2R8YE69, A0A2R8YFR7, A0A499FJF3, A0A590UK10, A0A6Q8PH20, A0A7P0TAN4, A0A8I5KTY6, A0A8I5KW96, A0A8Q3WKH5, A0AAG2SUK6, A0AAG2SUX2, A0AAG2SXN7, A0AAG2TTP8, A0AAG2TTZ7, A0AAG2TUQ4, A0AAG2TVC3, A0AAG2TVJ1, A0AAG2TVR5, A0AAG2TWJ7, A0AAG2UWQ9, A0AAG2UXD8, A0AAG2UXJ6, A0AAG2UXK7, A0AAG2UXS2, A0AAG2UXZ5, A1BG, A1CF, A2M, A3GALT2, A4GALT, A4GNT, A8MVJ9, A8MWL6, AAAS, AACS, AADAC
- AADAT, AAGAB, AAK1, AAMDC, AAMP, AANAT, AAR2, AARS1, AARS2, AARSD1, AASDHPPT, AASS, AATF, AATK, ABAT, ABCA1, ABCA12, ABCA13, ABCA2, ABCA3, ABCA4, ABCA5, ABCA6, ABCA7, ABCA8, ABCB1, ABCB10, ABCB11, ABCB4, ABCB6, ABCB7, ABCB8, ABCB9, ABCC10, ABCC11, ABCC12, ABCC3, ABCC4, ABCC5, ABCC6, ABCC8, ABCC9, ABCD1, ABCD2, ABCD3, ABCD4, ABCE1, ABCF1, ABCG1, ABCG2
- ABCG4, ABHD10, ABHD11, ABHD12, ABHD12B, ABHD13, ABHD14A, ABHD14B, ABHD16B, ABHD17A, ABHD17B, ABHD17C, ABHD18, ABHD2, ABHD4, ABHD5, ABHD6, ABHD8, ABI1, ABI2, ABI3, ABITRAM, ABL1, ABL2, ABLIM1, ABLIM2, ABLIM3, ABO, ABR, ABRA, ABRAXAS1, ABRAXAS2, ABT1, ABTB1, ACAA1, ACAA2, ACACA, ACACB, ACAD10, ACAD11, ACAD8, ACAD9, ACADL, ACADM, ACADS, ACADSB, ACADVL, ACAN, ACAP1, ACAP2
- ACAP3, ACAT1, ACAT2, ACBD3, ACBD4, ACBD5, ACBD6, ACD, ACE, ACE2, ACER1, ACER2, ACER3, ACHE, ACIN1, ACKR1, ACKR2, ACKR3, ACKR4, ACLY, ACMSD, ACO1, ACO2, ACOD1, ACOT1, ACOT11, ACOT12, ACOT13, ACOT2, ACOT4, ACOT6, ACOT7, ACOT7L, ACOT8, ACOT9, ACOX1, ACOX2, ACOX3, ACOXL, ACP1, ACP2, ACP3, ACP4, ACP5, ACP6, ACR, ACRBP, ACRV1, ACSBG1, ACSBG2
- ACSF2, ACSF3, ACSL1, ACSL3, ACSL4, ACSL5, ACSL6, ACSM1, ACSM2A, ACSM2B, ACSM3, ACSM4, ACSM5, ACSM6, ACSS1, ACSS2, ACSS3, ACTA1, ACTA2, ACTB, ACTBL2, ACTC1, ACTG1, ACTG2, ACTL10, ACTL6A, ACTL6B, ACTL7A, ACTL7B, ACTL8, ACTL9, ACTMAP, ACTN1, ACTN2, ACTN3, ACTN4, ACTR10, ACTR1A, ACTR1B, ACTR2, ACTR3, ACTR3B, ACTR5, ACTR6, ACTR8, ACTRT1, ACTRT2, ACTRT3, ACVR1, ACVR2A
- ACVR2B, ACVRL1, ACY1, ACY3, ACYP2, ADA, ADA2, ADAD1, ADAD2, ADAM10, ADAM12, ADAM15, ADAM17, ADAM19, ADAM28, ADAM30, ADAM8, ADAM9, ADAMTS1, ADAMTS13, ADAMTS4, ADAMTS5, ADAMTS7, ADAMTS9, ADAMTSL1, ADAMTSL4, ADAP1, ADAP2, ADAR, ADARB1, ADARB2, ADAT2, ADAT3, ADCK1, ADCK2, ADCK5, ADCY1, ADCY10, ADCY2, ADCY3, ADCY4, ADCY5, ADCY6, ADCY7, ADCY8, ADCY9, ADCYAP1, ADCYAP1R1, ADD1, ADD2
- ADD3, ADGRB1, ADGRB2, ADGRD1, ADGRE3, ADGRE5, ADGRF1, ADGRF5, ADGRG1, ADGRG2, ADGRG3, ADGRG6, ADGRL4, ADGRV1, ADH1A, ADH1B, ADH1C, ADH4, ADH5, ADH6, ADH7, ADHFE1, ADI1, ADIG, ADIPOQ, ADIPOR1, ADIRF, ADISSP, ADK, ADM, ADNP, ADNP2, ADO, ADORA1, ADORA2A, ADORA2B, ADPGK, ADPRHL1, ADPRM, ADPRS, ADRA1A, ADRA1B, ADRA1D, ADRA2A, ADRA2B, ADRA2C, ADRB1, ADRB2, ADRB3, ADRM1
- ADSL, ADSS1, ADSS2, ADTRP, AEBP1, AEBP2, AEN, AFAP1, AFAP1L1, AFAP1L2, AFDN, AFF1, AFF2, AFF3, AFF4, AFG1L, AFG2A, AFG2B, AFG3L2, AFMID, AFP, AFTPH, AGA, AGAP1, AGAP2, AGAP3, AGBL1, AGBL2, AGBL3, AGBL4, AGBL5, AGER, AGFG1, AGFG2, AGGF1, AGK, AGL, AGMAT, AGMO, AGO1, AGO2, AGO3, AGO4, AGPAT1, AGPAT2, AGPAT3, AGPAT4, AGPAT5, AGPS, AGR2
- AGR3, AGRN, AGRP, AGT, AGTPBP1, AGTR1, AGTR2, AGTRAP, AGXT, AGXT2, AHCTF1, AHCY, AHCYL1, AHCYL2, AHDC1, AHI1, AHNAK, AHNAK2, AHR, AHRR, AHSA1, AHSA2P, AHSG, AHSP, AICDA, AIDA, AIF1, AIF1L, AIFM1, AIFM2, AIFM3, AIM2, AIMP1, AIMP2, AIP, AIPL1, AIRE, AIRIM, AJUBA, AK1, AK2, AK3, AK4, AK5, AK6, AK7, AK8, AK9, AKAIN1, AKAP1
- AKAP10, AKAP11, AKAP12, AKAP13, AKAP14, AKAP17A, AKAP3, AKAP4, AKAP5, AKAP6, AKAP7, AKAP8, AKAP8L, AKAP9, AKIP1, AKIRIN1, AKIRIN2, AKNA, AKR1A1, AKR1B1, AKR1B10, AKR1B15, AKR1C1, AKR1C2, AKR1C3, AKR1C4, AKR1C8, AKR1D1, AKR1E2, AKR7A2, AKR7A3, AKR7L, AKT1, AKT1S1, AKT2, AKT3, AKTIP, ALAD, ALAS1, ALAS2, ALB, ALDH18A1, ALDH1A1, ALDH1A2, ALDH1A3, ALDH1B1, ALDH1L1, ALDH1L2, ALDH2, ALDH3A1
- ALDH3A2, ALDH3B1, ALDH3B2, ALDH4A1, ALDH5A1, ALDH6A1, ALDH7A1, ALDH8A1, ALDH9A1, ALDOA, ALDOB, ALDOC, ALG1, ALG10, ALG10B, ALG11, ALG12, ALG13, ALG14, ALG1L2, ALG2, ALG3, ALG5, ALG6, ALG8, ALG9, ALKAL1, ALKAL2, ALKBH1, ALKBH2, ALKBH3, ALKBH4, ALKBH5, ALKBH6, ALKBH7, ALKBH8, ALMS1, ALOX12, ALOX12B, ALOX15, ALOX15B, ALOX5, ALOX5AP, ALOXE3, ALPK1, ALPK3, ALPL, ALS2, ALS2CL, ALX1
- ALX3, ALX4, ALYREF, AMACR, AMBN, AMBP, AMBRA1, AMD1, AMDHD1, AMDHD2, AMELX, AMER1, AMFR, AMH, AMIGO2, AMMECR1, AMMECR1L, AMN, AMOT, AMOTL1, AMOTL2, AMPD1, AMPD2, AMPD3, AMPH, AMT, AMTN, ANAPC1, ANAPC10, ANAPC11, ANAPC13, ANAPC15, ANAPC16, ANAPC2, ANAPC4, ANAPC5, ANAPC7, ANG, ANGEL1, ANGEL2, ANGPT1, ANGPTL3, ANGPTL6, ANHX, ANK1, ANK2, ANK3, ANKFN1, ANKFY1, ANKHD1
- ANKIB1, ANKK1, ANKLE1, ANKLE2, ANKRA2, ANKRD1, ANKRD10, ANKRD11, ANKRD12, ANKRD13A, ANKRD13B, ANKRD13C, ANKRD13D, ANKRD16, ANKRD17, ANKRD2, ANKRD23, ANKRD26, ANKRD27, ANKRD28, ANKRD31, ANKRD33, ANKRD34A, ANKRD34B, ANKRD34C, ANKRD37, ANKRD42, ANKRD45, ANKRD49, ANKRD50, ANKRD53, ANKRD54, ANKRD6, ANKRD61, ANKRD7, ANKRD9, ANKS1A, ANKS1B, ANKS3, ANKS4B, ANKS6, ANKZF1, ANLN, ANO1, ANO2, ANO5, ANO6, ANO7, ANO8, ANO9
- ANP32A, ANP32B, ANP32CP, ANP32E, ANPEP, ANTKMT, ANTXR1, ANTXR2, ANXA1, ANXA10, ANXA11, ANXA13, ANXA2, ANXA2P2, ANXA3, ANXA4, ANXA5, ANXA6, ANXA7, ANXA8, ANXA8L1, ANXA9, AOAH, AOC1, AOC2, AOC3, AOPEP, AOX1, AP1AR, AP1B1, AP1G1, AP1G2, AP1M1, AP1M2, AP1S1, AP1S2, AP1S3, AP2A1, AP2A2, AP2B1, AP2M1, AP2S1, AP3B1, AP3B2, AP3D1, AP3M1, AP3M2, AP3S1, AP3S2, AP4B1
- AP4E1, AP4M1, AP4S1, AP5B1, AP5M1, AP5S1, AP5Z1, APAF1, APBA1, APBA2, APBA3, APBB1, APBB1IP, APBB2, APBB3, APC, APC2, APCS, APEH, APELA, APEX1, APEX2, APH1A, APH1B, API5, APIP, APLF, APLN, APLNR, APLP1, APLP2, APOA1, APOA2, APOA4, APOA5, APOB, APOBEC1, APOBEC2, APOBEC3A, APOBEC3B, APOBEC3C, APOBEC3D, APOBEC3F, APOBEC3G, APOBEC3H, APOBR, APOC1, APOC2, APOC3, APOD
- APOE, APOH, APOL1, APOL2, APOL3, APOL5, APOL6, APOLD1, APOO, APOOL, APP, APPBP2, APPL1, APPL2, APRT, APTX, AQP1, AQP10, AQP11, AQP12A, AQP12B, AQP2, AQP3, AQP4, AQP5, AQP6, AQP7, AQP8, AQP9, AQR, AR, ARAF, ARAP1, ARAP2, ARAP3, ARB2A, ARB2BP, ARC, ARCN1, AREG, AREL1, ARF1, ARF3, ARF4, ARF5, ARF6, ARFGAP1, ARFGAP2, ARFGAP3, ARFGEF1
- ARFGEF2, ARFGEF3, ARFIP1, ARFIP2, ARFRP1, ARG1, ARG2, ARGFX, ARGLU1, ARHGAP1, ARHGAP10, ARHGAP11A, ARHGAP11B, ARHGAP12, ARHGAP15, ARHGAP17, ARHGAP18, ARHGAP19, ARHGAP20, ARHGAP21, ARHGAP22, ARHGAP23, ARHGAP24, ARHGAP25, ARHGAP26, ARHGAP27, ARHGAP28, ARHGAP29, ARHGAP30, ARHGAP31, ARHGAP32, ARHGAP33, ARHGAP35, ARHGAP36, ARHGAP39, ARHGAP4, ARHGAP40, ARHGAP42, ARHGAP44, ARHGAP45, ARHGAP5, ARHGAP6, ARHGAP8, ARHGAP9, ARHGDIA, ARHGDIB, ARHGDIG, ARHGEF1, ARHGEF10, ARHGEF10L
- ARHGEF11, ARHGEF12, ARHGEF15, ARHGEF16, ARHGEF17, ARHGEF18, ARHGEF19, ARHGEF2, ARHGEF25, ARHGEF26, ARHGEF28, ARHGEF3, ARHGEF37, ARHGEF38, ARHGEF4, ARHGEF40, ARHGEF5, ARHGEF6, ARHGEF7, ARHGEF9, ARID1A, ARID1B, ARID2, ARID3A, ARID3B, ARID3C, ARID4A, ARID4B, ARID5A, ARID5B, ARIH1, ARIH2, ARK2C, ARK2N, ARL1, ARL10, ARL11, ARL13B, ARL14, ARL14EP, ARL16, ARL17A, ARL2, ARL2BP, ARL3, ARL4A, ARL4C, ARL4D, ARL5A, ARL5B
- ARL5C, ARL6, ARL6IP1, ARL6IP4, ARL6IP5, ARL6IP6, ARL8A, ARL8B, ARLN, ARMC1, ARMC10, ARMC12, ARMC5, ARMC6, ARMC7, ARMC8, ARMC9, ARMCX1, ARMCX2, ARMCX3, ARMCX6, ARMH1, ARMH3, ARMH4, ARMS2, ARNT, ARNT2, ARPC1A, ARPC1B, ARPC2, ARPC3, ARPC4, ARPC5, ARPC5L, ARPP19, ARPP21, ARR3, ARRB1, ARRB2, ARRDC1, ARRDC2, ARRDC3, ARRDC4, ARRDC5, ARSA, ARSB, ARSD, ARSF, ARSG, ARSH
- ARSI, ARSJ, ARSK, ARSL, ART1, ARV1, ARVCF, ARX, AS3MT, ASAH1, ASAH2, ASAH2B, ASAP1, ASAP2, ASAP3, ASB1, ASB10, ASB11, ASB12, ASB13, ASB14, ASB15, ASB16, ASB17, ASB18, ASB2, ASB3, ASB4, ASB5, ASB6, ASB7, ASB8, ASB9, ASCC1, ASCC2, ASCC3, ASCL1, ASCL2, ASCL3, ASCL4, ASCL5, ASDURF, ASF1A, ASF1B, ASGR2, ASH1L, ASH2L, ASIC1, ASIC3, ASL
- ASMT, ASMTL, ASNS, ASPA, ASPG, ASPH, ASPM, ASPSCR1, ASRGL1, ASS1, ASTL, ASTN1, ASTN2, ASXL1, ASXL2, ASXL3, ASZ1, ATAD1, ATAD2, ATAD2B, ATAD3A, ATAD3B, ATAD3C, ATAD5, ATAT1, ATCAY, ATE1, ATF1, ATF2, ATF3, ATF4, ATF5, ATF6, ATF6B, ATF7, ATF7IP, ATF7IP2, ATG10, ATG101, ATG12, ATG13, ATG14, ATG16L1, ATG16L2, ATG2A, ATG2B, ATG3, ATG4A, ATG4B, ATG4C
- ATG4D, ATG5, ATG7, ATG9A, ATG9B, ATIC, ATL1, ATL2, ATL3, ATM, ATMIN, ATN1, ATOH1, ATOH7, ATOH8, ATOSA, ATOSB, ATOX1, ATP10A, ATP10B, ATP10D, ATP11A, ATP11B, ATP11C, ATP12A, ATP13A1, ATP13A2, ATP13A3, ATP13A4, ATP13A5, ATP1A1, ATP1A2, ATP1A3, ATP1B1, ATP1B2, ATP1B3, ATP1B4, ATP23, ATP2A1, ATP2A2, ATP2A3, ATP2B1, ATP2B2, ATP2B4, ATP2C1, ATP2C2, ATP5F1A, ATP5F1B, ATP5F1C, ATP5F1D
- ATP5F1E, ATP5F1EP2, ATP5IF1, ATP5MC1, ATP5MC2, ATP5MC3, ATP5ME, ATP5MF, ATP5MG, ATP5MGL, ATP5MJ, ATP5MK, ATP5PB, ATP5PD, ATP5PF, ATP5PO, ATP6AP1, ATP6AP1L, ATP6AP2, ATP6V0A1, ATP6V0A2, ATP6V0A4, ATP6V0B, ATP6V0C, ATP6V0D1, ATP6V0D2, ATP6V0E1, ATP6V0E2, ATP6V1A, ATP6V1B1, ATP6V1B2, ATP6V1C1, ATP6V1C2, ATP6V1D, ATP6V1E1, ATP6V1E2, ATP6V1F, ATP6V1G1, ATP6V1G2, ATP6V1G3, ATP6V1H, ATP7A, ATP7B, ATP8A1, ATP8A2, ATP8B1, ATP8B2, ATP8B3, ATP8B4, ATP9A
- ATP9B, ATPAF1, ATPAF2, ATPSCKMT, ATR, ATRAID, ATRIP, ATRN, ATRX, ATXN1, ATXN10, ATXN1L, ATXN2, ATXN2L, ATXN3, ATXN3L, ATXN7, ATXN7L3, ATXN7L3B, ATXN8, ATXN8OS, AUH, AUNIP, AUP1, AURKA, AURKAIP1, AURKB, AURKC, AUTS2, AVEN, AVIL, AVL9, AVP, AVPI1, AVPR1A, AVPR1B, AVPR2, AWAT1, AWAT2, AXDND1, AXIN1, AXIN2, AXL, AZGP1, AZI2, AZIN1, AZIN2, AZU1, B2M, B3GALNT1
- B3GALNT2, B3GALT1, B3GALT2, B3GALT4, B3GALT5, B3GALT6, B3GALT9, B3GAT1, B3GAT2, B3GAT3, B3GLCT, B3GNT2, B3GNT3, B3GNT4, B3GNT5, B3GNT6, B3GNT7, B3GNT8, B3GNT9, B3GNTL1, B4DI05, B4GALNT1, B4GALNT2, B4GALNT3, B4GALNT4, B4GALT1, B4GALT2, B4GALT3, B4GALT4, B4GALT5, B4GALT6, B4GALT7, B4GAT1, B7ZLF3, B9D1, B9D2, BAALC, BAAT, BABAM1, BABAM2, BACC1, BACE1, BACE2, BACH1, BACH2, BAD, BAG1, BAG2, BAG3, BAG4
- BAG5, BAG6, BAHD1, BAIAP2, BAIAP2L1, BAIAP2L2, BAIAP3, BAK1, BAMBI, BANF1, BANF2, BANK1, BANP, BAP1, BARD1, BARGIN, BARHL1, BARHL2, BARX1, BARX2, BASP1, BATF, BATF2, BATF3, BAX, BAZ1A, BAZ1B, BAZ2A, BAZ2B, BBC3, BBIP1, BBLN, BBOF1, BBOX1, BBS1, BBS2, BBS4, BBS5, BBS7, BBS9, BBX, BCAN, BCAP29, BCAP31, BCAR1, BCAR3, BCAS1, BCAS2, BCAS3, BCAS4
- BCAT1, BCAT2, BCCIP, BCDIN3D, BCHE, BCKDHA, BCKDHB, BCKDK, BCL10, BCL11A, BCL11B, BCL2, BCL2A1, BCL2L1, BCL2L10, BCL2L11, BCL2L12, BCL2L13, BCL2L14, BCL2L15, BCL2L2, BCL3, BCL6, BCL6B, BCL7A, BCL7B, BCL7C, BCL9, BCL9L, BCLAF1, BCLAF3, BCO1, BCO2, BCOR, BCORL1, BCR, BCS1L, BDH1, BDH2, BDKRB1, BDKRB2, BDNF, BDP1, BECN1, BECN2, BEGAIN, BEND2, BEND3, BEND5, BEND6
- BEST1, BET1, BET1L, BEX1, BEX2, BEX3, BEX4, BEX5, BFAR, BFSP1, BFSP2, BGLAP, BGN, BHLHA15, BHLHA9, BHLHE22, BHLHE23, BHLHE40, BHLHE41, BHMT, BHMT2, BICC1, BICD1, BICD2, BICDL1, BICDL2, BICRA, BICRAL, BID, BIK, BIN1, BIN2, BIN3, BIRC2, BIRC3, BIRC5, BIRC6, BIRC7, BIRC8, BIVM, BLCAP, BLID, BLK, BLM, BLMH, BLNK, BLOC1S1, BLOC1S2, BLOC1S3, BLOC1S4
- BLOC1S5, BLOC1S6, BLTP1, BLTP2, BLTP3A, BLTP3B, BLVRA, BLVRB, BLZF1, BMAL1, BMAL2, BMERB1, BMF, BMI1, BMP1, BMP10, BMP15, BMP2, BMP2K, BMP4, BMP5, BMP6, BMP7, BMPER, BMPR1A, BMPR2, BMS1, BMX, BNC1, BNC2, BNIP1, BNIP2, BNIP3, BNIP3L, BNIPL, BOD1, BOD1L1, BOD1L2, BOK, BOLA1, BOLA2, BOLA3, BOLL, BOP1, BORA, BORCS5, BORCS6, BORCS7, BORCS8, BPGM
- BPHL, BPI, BPIFA2, BPIFB2, BPIFB3, BPIFB4, BPNT1, BPNT2, BPTF, BPY2, BRAF, BRAP, BRAT1, BRCA1, BRCA2, BRCC3, BRD1, BRD10, BRD2, BRD3, BRD4, BRD7, BRD8, BRD9, BRDT, BRF1, BRF2, BRI3, BRI3BP, BRINP1, BRINP2, BRINP3, BRIP1, BRIX1, BRK1, BRME1, BRMS1, BRMS1L, BROX, BRPF1, BRPF3, BRSK1, BRSK2, BRWD1, BRWD3, BSCL2, BSDC1, BSG, BSN, BSPRY
- BST1, BST2, BSX, BTAF1, BTBD1, BTBD10, BTBD17, BTBD18, BTBD2, BTBD3, BTBD6, BTBD7, BTBD8, BTBD9, BTC, BTD, BTF3, BTG1, BTG2, BTG3, BTG4, BTK, BTN2A2, BTN3A3, BTRC, BUB1, BUB1B, BUB3, BUD13, BUD23, BUD31, BYSL, BZW1, BZW2, C0HM83, C10orf67, C10orf90, C11orf21, C11orf24, C11orf54, C11orf96, C11orf97, C12orf50, C12orf57, C14orf119, C15orf39, C15orf40, C15orf61, C15orf62, C16orf46
- C16orf78, C16orf89, C17orf75, C18orf32, C19orf12, C19orf47, C19orf84, C1D, C1GALT1, C1GALT1C1, C1QBP, C1QL1, C1QL4, C1QTNF1, C1QTNF12, C1QTNF3, C1QTNF4, C1QTNF5, C1orf174, C1orf198, C1orf210, C1orf43, C1orf52, C1orf53, C1orf54, C1orf87, C20orf203, C22orf39, C2CD2, C2CD2L, C2CD3, C2CD4A, C2CD4B, C2CD4C, C2CD5, C2orf42, C2orf49, C2orf69, C3, C3AR1, C3orf20, C3orf22, C3orf33, C3orf38, C4A, C4orf46, C5AR1, C6orf120, C6orf89, C8orf17
- C8orf82, C9orf50, C9orf72, C9orf78, CA1, CA13, CA2, CA3, CA4, CA5A, CA5B, CA5BP1, CA6, CA7, CA8, CA9, CAB39, CAB39L, CABCOCO1, CABIN1, CABLES1, CABLES2, CABP1, CABP2, CABP4, CABP5, CABP7, CABS1, CABYR, CACFD1, CACNA1A, CACNA1C, CACNA1D, CACNA1G, CACNA1S, CACNA2D1, CACNB3, CACNB4, CACNG2, CACNG3, CACNG4, CACNG7, CACNG8, CACTIN, CACYBP, CAD, CADM4, CADPS, CADPS2, CALB1
- CALB2, CALCA, CALCOCO1, CALCOCO2, CALCR, CALCRL, CALD1, CALHM1, CALM1, CALM2, CALM3, CALML3, CALML4, CALML5, CALML6, CALN1, CALR, CALR3, CALU, CALY, CAMK1, CAMK1D, CAMK1G, CAMK2A, CAMK2B, CAMK2D, CAMK2G, CAMK2N2, CAMK4, CAMKK1, CAMKK2, CAMKMT, CAMKV, CAMLG, CAMP, CAMSAP1, CAMSAP2, CAMSAP3, CAMTA1, CAMTA2, CAND1, CAND2, CANT1, CANX, CAP1, CAP2, CAPG, CAPN1, CAPN10, CAPN11
- CAPN12, CAPN13, CAPN14, CAPN15, CAPN2, CAPN3, CAPN5, CAPN6, CAPN7, CAPN8, CAPN9, CAPNS1, CAPNS2, CAPRIN1, CAPRIN2, CAPS, CAPSL, CAPZA1, CAPZA2, CAPZA3, CAPZB, CARD10, CARD11, CARD14, CARD16, CARD17P, CARD19, CARD8, CARD9, CARF, CARHSP1, CARM1, CARMIL1, CARMIL2, CARMIL3, CARNMT1, CARNS1, CARS1, CARS2, CARTPT, CASC3, CASD1, CASK, CASKIN1, CASKIN2, CASP1, CASP10, CASP12, CASP14, CASP2
- CASP3, CASP4, CASP5, CASP6, CASP7, CASP8, CASP8AP2, CASP9, CASQ1, CASQ2, CASR, CASS4, CAST, CASTOR1, CASTOR2, CASTOR3P, CASZ1, CAT, CATIP, CATSPER3, CATSPER4, CATSPERZ, CAV1, CAV2, CAV3, CAVIN1, CAVIN2, CAVIN3, CAVIN4, CBARP, CBFA2T2, CBFA2T3, CBFB, CBL, CBLB, CBLC, CBLIF, CBLL1, CBLL2, CBLN3, CBR1, CBR3, CBR4, CBS, CBX1, CBX2, CBX3, CBX4, CBX5, CBX6
- CBX7, CBX8, CBY1, CBY2, CC2D1A, CC2D1B, CC2D2A, CCAR1, CCAR2, CCDC102A, CCDC102B, CCDC106, CCDC110, CCDC112, CCDC116, CCDC117, CCDC12, CCDC120, CCDC124, CCDC125, CCDC127, CCDC13, CCDC134, CCDC136, CCDC137, CCDC14, CCDC141, CCDC146, CCDC15, CCDC154, CCDC158, CCDC17, CCDC170, CCDC172, CCDC174, CCDC178, CCDC18, CCDC181, CCDC184, CCDC186, CCDC187, CCDC198, CCDC22, CCDC28B, CCDC3, CCDC33, CCDC38, CCDC39, CCDC40, CCDC42
- CCDC43, CCDC47, CCDC50, CCDC51, CCDC57, CCDC59, CCDC6, CCDC61, CCDC62, CCDC63, CCDC65, CCDC66, CCDC68, CCDC69, CCDC77, CCDC78, CCDC8, CCDC81, CCDC82, CCDC85B, CCDC85C, CCDC86, CCDC88A, CCDC88B, CCDC88C, CCDC89, CCDC9, CCDC90B, CCDC91, CCDC92, CCDC93, CCDC97, CCER1, CCHCR1, CCIN, CCKAR, CCL11, CCL19, CCL20, CCL21, CCL3, CCL4, CCL5, CCL7, CCM2, CCN1, CCN2, CCN3, CCN4, CCN5
- CCN6, CCNA1, CCNA2, CCNB1, CCNB1IP1, CCNB2, CCNB3, CCNC, CCND1, CCND2, CCND3, CCNDBP1, CCNE1, CCNE2, CCNF, CCNG1, CCNG2, CCNH, CCNI, CCNI2, CCNJ, CCNJL, CCNK, CCNL1, CCNL2, CCNO, CCNP, CCNQ, CCNT1, CCNT2, CCNY, CCP110, CCR1, CCR10, CCR2, CCR3, CCR4, CCR5, CCR6, CCR7, CCR8, CCR9, CCRL2, CCS, CCSAP, CCSER2, CCT2, CCT3, CCT4, CCT5
- CCT6A, CCT6B, CCT7, CCT8, CCT8L1P, CCT8L2, CCZ1, CCZ1B, CD109, CD14, CD151, CD160, CD163, CD163L1, CD164, CD164L2, CD177, CD180, CD19, CD1A, CD1B, CD1C, CD1D, CD1E, CD2, CD200, CD200R1, CD207, CD209, CD22, CD24, CD247, CD248, CD27, CD274, CD28, CD2AP, CD2BP2, CD300A, CD300LG, CD302, CD320, CD33, CD34, CD36, CD38, CD3D, CD3E, CD3G, CD4
- CD40, CD40LG, CD44, CD46, CD47, CD53, CD55, CD58, CD59, CD5L, CD63, CD68, CD74, CD79A, CD80, CD81, CD82, CD86, CD8B, CD9, CD93, CD96, CD99, CDA, CDADC1, CDAN1, CDC123, CDC14A, CDC14B, CDC14C, CDC16, CDC20, CDC20B, CDC23, CDC25A, CDC25B, CDC25C, CDC26, CDC27, CDC34, CDC37, CDC37L1, CDC40, CDC42, CDC42BPA, CDC42BPB, CDC42BPG, CDC42EP1, CDC42EP2, CDC42EP3
- CDC42EP4, CDC42EP5, CDC42SE1, CDC42SE2, CDC45, CDC5L, CDC6, CDC7, CDC73, CDCA2, CDCA3, CDCA4, CDCA5, CDCA7, CDCA7L, CDCA8, CDH1, CDH11, CDH13, CDH15, CDH17, CDH2, CDH23, CDH26, CDH3, CDH5, CDH6, CDIN1, CDIP1, CDIPT, CDK1, CDK10, CDK11A, CDK11B, CDK12, CDK13, CDK14, CDK15, CDK16, CDK17, CDK18, CDK19, CDK2, CDK20, CDK2AP1, CDK2AP2, CDK3, CDK4, CDK5, CDK5R1
- CDK5R2, CDK5RAP1, CDK5RAP2, CDK5RAP3, CDK6, CDK7, CDK8, CDK9, CDKAL1, CDKL1, CDKL2, CDKL3, CDKL4, CDKL5, CDKN1A, CDKN1B, CDKN1C, CDKN2A, CDKN2AIP, CDKN2B, CDKN2C, CDKN2D, CDKN3, CDNF, CDO1, CDON, CDR2, CDR2L, CDS1, CDS2, CDT1, CDV3, CDX1, CDX2, CDX4, CDY1, CDY2A, CDYL, CDYL2, CEACAM1, CEACAM3, CEACAM6, CEACAM7, CEACAM8, CEBPA, CEBPB, CEBPD, CEBPE, CEBPG, CEBPZ
- CEBPZOS, CECR2, CEFIP, CEL, CELA2A, CELF1, CELF2, CELF3, CELF4, CELF5, CELF6, CELSR1, CELSR2, CEMIP, CEMIP2, CEMP1, CENATAC, CEND1, CENPA, CENPB, CENPBD1P, CENPC, CENPE, CENPF, CENPH, CENPI, CENPK, CENPL, CENPM, CENPN, CENPO, CENPP, CENPQ, CENPS, CENPT, CENPU, CENPV, CENPW, CENPX, CEP104, CEP112, CEP120, CEP126, CEP128, CEP131, CEP135, CEP152, CEP162, CEP164, CEP170
- CEP170B, CEP19, CEP192, CEP20, CEP250, CEP290, CEP295, CEP295NL, CEP350, CEP41, CEP43, CEP44, CEP55, CEP57, CEP57L1, CEP63, CEP68, CEP70, CEP72, CEP76, CEP78, CEP83, CEP85, CEP85L, CEP89, CEP95, CEP97, CEPT1, CERCAM, CERK, CERKL, CERS1, CERS2, CERS3, CERS4, CERS5, CERS6, CERT1, CES1, CES1P1, CES2, CES3, CETN1, CETN2, CETN3, CFAP100, CFAP107, CFAP119, CFAP126, CFAP141
- CFAP144, CFAP144P1, CFAP157, CFAP161, CFAP184, CFAP20, CFAP206, CFAP210, CFAP221, CFAP251, CFAP263, CFAP276, CFAP298, CFAP299, CFAP300, CFAP36, CFAP410, CFAP418, CFAP43, CFAP44, CFAP45, CFAP46, CFAP47, CFAP52, CFAP53, CFAP54, CFAP57, CFAP58, CFAP61, CFAP65, CFAP68, CFAP69, CFAP70, CFAP73, CFAP74, CFAP77, CFAP90, CFAP91, CFAP95, CFAP96, CFD, CFDP1, CFL1, CFL2, CFLAR, CFP, CFTR, CGA, CGAS, CGB1
- CGB2, CGB7, CGB8, CGGBP1, CGN, CGNL1, CGRRF1, CH25H, CHAC1, CHAC2, CHAF1A, CHAF1B, CHAMP1, CHAT, CHCHD1, CHCHD10, CHCHD2, CHCHD2P9, CHCHD3, CHCHD4, CHCHD5, CHCHD6, CHCHD7, CHCT1, CHD1, CHD1L, CHD2, CHD3, CHD4, CHD5, CHD6, CHD7, CHD8, CHD9, CHDH, CHEK1, CHEK2, CHERP, CHFR, CHGA, CHGB, CHI3L1, CHIA, CHIC1, CHIC2, CHID1, CHIT1, CHKA, CHKB, CHM
- CHML, CHMP1A, CHMP1B, CHMP2A, CHMP2B, CHMP3, CHMP4A, CHMP4B, CHMP4BP1, CHMP4C, CHMP5, CHMP6, CHMP7, CHN1, CHN2, CHODL, CHP1, CHP2, CHPF, CHPF2, CHPT1, CHRAC1, CHRDL1, CHRDL2, CHRM1, CHRM2, CHRM3, CHRNA10, CHRNA2, CHRNA3, CHRNA7, CHRNA9, CHRNB4, CHST1, CHST10, CHST11, CHST12, CHST13, CHST14, CHST15, CHST2, CHST3, CHST4, CHST5, CHST6, CHST7, CHST8, CHST9, CHSY1, CHSY3
- CHTF18, CHTF8, CHTOP, CHUK, CIAO1, CIAO2A, CIAO2B, CIAO3, CIAPIN1, CIART, CIB1, CIB2, CIBAR1, CIBAR2, CIC, CIDEA, CIDEB, CIDEC, CIITA, CILK1, CILP, CIMAP1A, CIMAP1B, CIMAP1C, CIMAP1D, CIMAP3, CIMIP2A, CIMIP2B, CIMIP2C, CIMIP3, CIMIP4, CINP, CIP2A, CIPC, CIR1, CIRBP, CIROP, CISD1, CISD2, CISD3, CISH, CIT, CITED1, CITED2, CITED4, CIZ1, CKAP2, CKAP2L, CKAP4, CKAP5
- CKB, CKM, CKMT1A, CKMT2, CKS1B, CLASP1, CLASP2, CLASRP, CLBA1, CLC, CLCA1, CLCA2, CLCC1, CLCN3, CLCN4, CLCN5, CLCN6, CLCN7, CLDN10, CLDN11, CLDN14, CLDN19, CLDN2, CLDN20, CLDN5, CLDN8, CLEC10A, CLEC11A, CLEC12A, CLEC16A, CLEC18A, CLEC18B, CLEC18C, CLEC2B, CLEC2D, CLEC3B, CLEC4C, CLEC4D, CLEC4E, CLEC4M, CLEC5A, CLEC6A, CLEC7A, CLGN, CLIC1, CLIC2, CLIC3, CLIC4, CLIC5, CLIC6
- CLINT1, CLIP1, CLIP2, CLIP3, CLIP4, CLK1, CLK2, CLK3, CLK4, CLLU1, CLMN, CLMP, CLN3, CLN5, CLN6, CLN8, CLNK, CLNS1A, CLOCK, CLP1, CLPB, CLPP, CLPTM1L, CLPX, CLRN1, CLRN2, CLSPN, CLSTN1, CLSTN2, CLSTN3, CLTA, CLTB, CLTC, CLTCL1, CLTRN, CLU, CLUAP1, CLUH, CLUL1, CLVS1, CLVS2, CLXN, CLYBL, CMA1, CMAHP, CMAS, CMBL, CMC1, CMC2, CMC4
- CMIP, CMKLR1, CMKLR2, CMPK1, CMPK2, CMTM3, CMTM6, CMTM8, CMTR1, CMTR2, CMYA5, CNBD2, CNBP, CNDP1, CNDP2, CNEP1R1, CNFN, CNGA2, CNGA4, CNGB1, CNIH1, CNIH2, CNIH3, CNIH4, CNK3/IPCEF1, CNKSR1, CNKSR2, CNKSR3, CNN1, CNN2, CNN3, CNOT1, CNOT10, CNOT11, CNOT2, CNOT3, CNOT4, CNOT6, CNOT6L, CNOT7, CNOT8, CNOT9, CNP, CNPPD1, CNPY2, CNPY3, CNR1, CNR2, CNRIP1, CNST
- CNTD1, CNTF, CNTLN, CNTNAP2, CNTRL, CNTROB, COA1, COA3, COA4, COA5, COA6, COA7, COA8, COASY, COBL, COBLL1, COG1, COG2, COG3, COG4, COG5, COG6, COG7, COG8, COIL, COL10A1, COL11A1, COL11A2, COL12A1, COL13A1, COL14A1, COL15A1, COL16A1, COL17A1, COL18A1, COL19A1, COL1A1, COL1A2, COL20A1, COL21A1, COL22A1, COL23A1, COL24A1, COL25A1, COL26A1, COL27A1, COL28A1, COL2A1, COL3A1, COL4A1
- COL4A2, COL4A3, COL4A4, COL4A5, COL4A6, COL5A1, COL5A2, COL5A3, COL6A1, COL6A2, COL6A3, COL7A1, COL8A1, COL8A2, COL9A1, COL9A2, COL9A3, COLEC10, COLEC12, COLGALT1, COLGALT2, COMMD1, COMMD10, COMMD2, COMMD3, COMMD4, COMMD5, COMMD6, COMMD7, COMMD8, COMMD9, COMT, COMTD1, COP1, COPA, COPB1, COPB2, COPE, COPG1, COPG2, COPRS, COPS2, COPS3, COPS4, COPS5, COPS6, COPS7A, COPS7B, COPS8, COPS9
- COPZ1, COPZ2, COQ10A, COQ10B, COQ2, COQ3, COQ4, COQ5, COQ6, COQ7, COQ8A, COQ8B, COQ9, CORIN, CORO1A, CORO1B, CORO1C, CORO2A, CORO2B, CORO7, COTL1, COX10, COX11, COX14, COX15, COX16, COX17, COX18, COX19, COX20, COX4I1, COX4I2, COX5A, COX5B, COX6A1, COX6A2, COX6B1, COX6B2, COX6C, COX7A1, COX7A2, COX7A2L, COX7A2P2, COX7B, COX7B2, COX7C, COX8A, COX8C, CP, CPA2
- CPA3, CPAP, CPB1, CPE, CPEB1, CPEB2, CPEB3, CPEB4, CPED1, CPHXL, CPHXL2, CPLANE2, CPLX1, CPLX2, CPLX3, CPLX4, CPNE1, CPNE2, CPNE3, CPNE6, CPNE7, CPOX, CPPED1, CPQ, CPS1, CPSF1, CPSF2, CPSF3, CPSF4, CPSF4L, CPSF6, CPSF7, CPT1A, CPT1B, CPT1C, CPT2, CPTP, CR1, CR1L, CRABP1, CRABP2, CRACD, CRACR2A, CRADD, CRAMP1, CRAT, CRB2, CRBN, CRCP, CREB1
- CREB3, CREB3L1, CREB3L2, CREB3L3, CREB3L4, CREB5, CREBBP, CREBL2, CREBRF, CREBZF, CREG1, CREG2, CRELD2, CREM, CRH, CRHBP, CRHR1, CRIP1, CRIP2, CRIP3, CRIPT, CRIPTO, CRISP1, CRISP3, CRISPLD2, CRK, CRKL, CRLF1, CRLF3, CRLS1, CRMP1, CRNKL1, CRNN, CROCC, CROCC2, CROT, CRPPA, CRTAP, CRTC1, CRTC2, CRTC3, CRX, CRY1, CRY2, CRYAA, CRYAB, CRYBA1, CRYGB, CRYGC, CRYGD
- CRYL1, CRYM, CRYZ, CRYZL1, CS, CSAD, CSAG1, CSDC2, CSDE1, CSE1L, CSF1, CSF1R, CSF2RA, CSF3, CSF3R, CSGALNACT1, CSGALNACT2, CSH1, CSH2, CSHL1, CSK, CSKMT, CSNK1A1, CSNK1A1L, CSNK1D, CSNK1E, CSNK1G1, CSNK1G2, CSNK1G3, CSNK2A1, CSNK2A2, CSNK2A2IP, CSNK2A3, CSNK2B, CSPG4, CSPG5, CSPP1, CSRNP1, CSRNP2, CSRNP3, CSRP1, CSRP2, CSRP3, CST1, CST11, CST2, CST3, CST4, CST5, CST7
- CST8, CSTA, CSTB, CSTF1, CSTF2, CSTF2T, CSTF3, CSTPP1, CT45A1, CT45A10, CT45A3, CT45A5, CT55, CT83, CTAG1B, CTAG2, CTAGE1, CTAGE15, CTAGE4, CTAGE6, CTAGE8, CTAGE9, CTBP1, CTBP1-DT, CTBP2, CTBS, CTC1, CTCF, CTCFL, CTDNEP1, CTDP1, CTDSP1, CTDSP2, CTDSPL, CTDSPL2, CTH, CTHRC1, CTIF, CTLA4, CTNNA1, CTNNA2, CTNNA3, CTNNAL1, CTNNB1, CTNNBIP1, CTNNBL1, CTNND1, CTNND2, CTNS, CTPS1
- CTPS2, CTR9, CTSA, CTSB, CTSC, CTSD, CTSE, CTSF, CTSG, CTSH, CTSK, CTSL, CTSO, CTSS, CTSV, CTSW, CTSZ, CTTN, CTTNBP2, CTTNBP2NL, CTU1, CTU2, CUBN, CUEDC2, CUL1, CUL2, CUL3, CUL4A, CUL4B, CUL5, CUL7, CUL9, CUSTOS, CUTA, CUTC, CUX1, CUX2, CUZD1, CWC15, CWC22, CWC25, CWC27, CWF19L1, CWF19L2, CWH43, CX3CL1, CX3CR1, CXADR, CXCL1, CXCL12
- CXCL13, CXCL14, CXCL17, CXCL8, CXCR1, CXCR2, CXCR3, CXCR4, CXCR5, CXCR6, CXXC1, CXXC4, CXXC5, CXorf38, CYB561, CYB561A3, CYB561D2, CYB5A, CYB5B, CYB5D1, CYB5R1, CYB5R2, CYB5R3, CYB5R4, CYB5RL, CYBA, CYBB, CYBC1, CYBRD1, CYC1, CYCS, CYFIP1, CYFIP2, CYGB, CYLC1, CYLC2, CYLD, CYP11A1, CYP11B1, CYP11B2, CYP17A1, CYP19A1, CYP1A1, CYP1A2, CYP1B1, CYP21A2, CYP24A1, CYP26A1, CYP26B1, CYP26C1
- CYP27A1, CYP27B1, CYP27C1, CYP2A13, CYP2A6, CYP2A7, CYP2B6, CYP2C18, CYP2C19, CYP2C8, CYP2C9, CYP2D6, CYP2D7, CYP2E1, CYP2F1, CYP2J2, CYP2R1, CYP2S1, CYP2U1, CYP2W1, CYP39A1, CYP3A4, CYP3A43, CYP3A5, CYP3A7, CYP46A1, CYP4A11, CYP4A22, CYP4B1, CYP4F11, CYP4F12, CYP4F2, CYP4F22, CYP4F3, CYP4F8, CYP4V2, CYP4X1, CYP4Z1, CYP51A1, CYP7A1, CYP7B1, CYP8B1, CYREN, CYRIB, CYS1, CYSTM1, CYTH1, CYTH2, CYTH3, CYTH4

Category: intracellular (part 1 of 5)